Pathway figure: Rice XB15, a Protein Phosphatase 2C, Negatively Regulates Cell Death and XA21-Mediated Innate Immunity
Paper: Rice XB15, a Protein Phosphatase 2C, Negatively Regulates Cell Death and XA21-Mediated Innate Immunity. Chang-Jin Park, et al. PLoS Biol. 2008 Sep;6(9):e231. PMC2553837, F10

Caption: The LRR domain of TLR4 recognizes lipopolysaccharide signal (LPS) and transduces the signal across the cell membrane []. An adaptor molecule myeloid differentiation factor 88 (MyD88) associated with TLR4 recruits the non-RD serine/threonine kinase, IRAK1, which associates with tumor necrosis factor receptor associated factor 6 (TRAF6) in cytoplasm []. TRAF6 forms a complex with TAK1 [] in which the kinase activity of, TAK1 mediates downstream events, such as inhibitor of κ kinase complex and NF-κB [,].In Arabidopsis, flg22 binds to FLS2, which transduces the pathogen signal through its cytoplasmic non-RD kinase domain, and activates MAPK cascade []. Several WRKY transcription factors acting downstream of MAPK cascade to induce defense-related genes including PR genes []. KAPP, a PP2C, blocks the activated FLS signaling and attenuates the downstream innate immune response []. In rice, AvrXA21 binding to XA21 activates its cytoplasmic non-RD kinase [,]. XA21 transphosphorylates proteins such as XB3, which are required for the defense response []. In the nucleus, WRKY transcription factors activate defense-related genes such as PR1 and PR10 of XA21 signaling pathway. Recruitment of XB15 to Ser697 in the XA21 JM domain and subsequent dephosphorylation of phosphorylated residue(s) attenuates XA21 signaling.
